Signalling family: SELL signalling
Organism: Mus musculus
Source: CellChatDB v2

Ligand -> receptor pairs (+ joins subunits):
1. Sell -> Cd34 (cell-cell contact; PMID 7692600, 8977216)
2. Sell -> Podxl (cell-cell contact; PMID 22814396)
3. Sell -> Glycam1 (cell-cell contact; KEGG: mmu04514)
4. Sell -> Madcam1 (cell-cell contact; KEGG: mmu04514)

Ligand-side genes: Sell (L-selectin)
Receptor genes: Cd34 (Hematopoietic progenitor cell antigen CD34); Glycam1 (Glycosylation-dependent cell adhesion molecule 1); Madcam1 (Mucosal addressin cell adhesion molecule 1); Podxl (Podocalyxin)